PKD1
Organism: Homo sapiens
Protein name: Polycystin-1

Ligands in cell-cell communication lists:
- CDH1 (Cadherin-1): listed by NicheNet v1; predicted
- FGF7 (Fibroblast growth factor 7): listed by NicheNet v1; predicted